piRNA biogenesis pathways in Drosophila
PIWI proteins and their interactors in piRNA biogenesis, germline development and gene expression. Hsueh-Yen Ku, et al. Natl Sci Rev. 2014 Jun;1(2):205-218. PMC4265212, F1

piRNA biogenesis pathways in Drosophila. In the primary processing pathway in the germline, the antisense piRNA precursor transcripts produced from piRNA clusters are possibly processed by Zuc, a putative endonuclease [,]. The resulting piRNA intermediates with a U at the first nucleotide position are preferentially selected and loaded onto Piwi or Aub (In ovarian somatic cells, only Piwi is expressed and involved in the primary piRNA pathway). Hsp83 and its hypothesized co-chaperone Shu are required for the piRNA loading [,]. The 3′ end of piRNA intermediates is further trimmed by an unknown enzyme [], and then methylated by the methyltransferase Hen1 [,] to mature the piRNAs and complete primary processing pathway. Aub and its bound mature antisense piRNAs can then enter the secondary processing pathway (the ping-pong cycle). piRNAs guide Aub to cleave the transposon transcripts and sense piRNA precursors produced from piRNA clusters [,]. The resulting products are then loaded onto Ago3 with the help of Shu and Hsp83 [,], and undergo 3′ end trimming and methylation to mature the sense piRNAs [–]. In turn, Ago3 and its associated mature sense piRNAs further cleave the target antisense piRNA precursors based on the sequence complementarity [,]. The resulting antisense piRNA intermediates are loaded onto Aub, with the assistance of Shu and Hsp83 [,], and further trimmed and methylated at the 3′ end as in the primary processing pathway [–]. The piRNA biogenesis pathways are well conserved across species such as C. elegans, fish, and mice (reviewed in []). Figure modified from [].

Candidate Drosophila melanogaster genes, from OCR of the figure and alias matching: AGO3, zuc, Hen1, Hsp83, shu, aub, piwi
